A lipid-related gene of Macaca mulatta (LIPID MAPS Proteome Database).

This is ENPP6, ectonucleotide pyrophosphatase/phosphodiesterase 6 (Macaca mulatta).